Dimethylaniline monooxygenase [N-oxide-forming] 3 (gene FMO3, UniProt P97501, HMDBP14192); also called Dimethylaniline oxidase 3, Hepatic flavin-containing monooxygenase 3, Trimethylamine monooxygenase, FMO 3

Organism: Mus musculus
EC: 1.14.13.148, 1.14.13.32, 1.14.13.8
Specific function: Essential hepatic enzyme that catalyzes the oxygenation of a wide variety of nitrogen- and sulfur-containing compounds including drugs as well as dietary compounds. Plays an important role in the metabolism of trimethylamine (TMA), via the production of trimethylamine N-oxide (TMAO) metabolite. TMA is generated by the action of gut microbiota using dietary precursors such as choline, choline containing compounds, betaine or L-carnitine. By regulating TMAO concentration, FMO3 directly impacts both platelet responsiveness and rate of thrombus formation.
Domains: FMO-like (PF00743)

Reactions
reaction R05623 (experimental data)
reaction R08266 (experimental data)

Associated metabolites
S-Oxide

Pathways
Drug metabolism - cytochrome P450 (map00982)

Gene Ontology
Biological process: drug metabolic process
Cellular component: endoplasmic reticulum membrane; intracellular membrane-bounded organelle; integral to membrane
Molecular function: amino acid binding; monooxygenase activity; flavin adenine dinucleotide binding; NADP binding; N,N-dimethylaniline monooxygenase activity; trimethylamine monooxygenase activity

References
PMID 21183079, PMID 19131326, PMID 9344459, PMID 23177478